# (GlcNAc)1 (Man)4
KEGG glycan G07376

## Properties
- Mass: 869.8
- Composition: (GlcNAc)1 (Man)4

## Comment
- Same as: C04923

## Cross-references
- CCSD
- GlyTouCan: G15305CQ
- JCGGDB: JCGG-STR013164
